A drug group

## Class
Anti-inflammatory
DG01985  Disease modifying anti-rheumatic drug (DMARD)
DG02020  JAK inhibitor

The drug group described above: Itacitinib
KEGG drug group DG02833

## Members
D10944  Itacitinib (USAN/INN)
D10945  Itacitinib adipate (JAN/USAN)

## Comment
ATC code: L04AF05
